MNXR207301: reaction in the MetaNetX namespace

Reaction: hydrogencarbonate (MNXM1094693) [side 1] + prostaglandin I2(1-) (MNXM1560735) [side 2] + glutathione (MNXM490899) [side 1] = hydrogencarbonate (MNXM1094693) [side 2] + prostaglandin I2(1-) (MNXM1560735) [side 1] + glutathione (MNXM490899) [side 2]
Mass and charge balanced. Transport between compartments.
Compounds:
- hydrogencarbonate (MNXM1094693; chebi:17544), CHO3, charge -1, SMILES [H]OC(=O)[O-]
- prostaglandin I2(1-) (MNXM1560735; vmhM:prostgi2), C20H31O5, charge -1, SMILES CCCCC[C@H](O)/C=C\[C@@H]1[C@H]2C/C(=C/CCCC(=O)[O-])O[C@H]2C[C@H]1O
- glutathione (MNXM490899; chebi:57925), C10H16N3O6S, charge -1, SMILES [NH3+][C@@H](CCC(=O)N[C@@H](CS)C(=O)NCC(=O)[O-])C(=O)[O-]

The same reaction in each source database:
- VMH r2335: Bicarbonate [cytosol] + Reduced glutathione [cytosol] + prostaglandin I2(1-) [extracellular] => Bicarbonate [extracellular] + Reduced glutathione [extracellular] + prostaglandin I2(1-) [cytosol]
